Relations of Homo sapiens IL11 in Comparative Toxicogenomics Database, through Pathway Commons
Gene-to-gene relations here were derived automatically, often by joining two papers through a shared chemical. They need not mean that one gene acts on the other.

IL11 changes the state of PRL [PMID 20074812]; STAT3.
IL11 has its expression controlled by CREB1 [PMID 22138297]; NOG [PMID 27188386]; TGFB1 [PMID 30165855].
IL11 has its state changed by ADCYAP1 [PMID 19926922, 20074812]; ADCYAP1R1 [PMID 19926922, 20074812]; ADIPOQ [PMID 19081562, 20074812]; AKR1C3 [PMID 19010312, 20036328, 20074812]; AKR1C4 [PMID 20074812, 21570127]; BMP15 [PMID 20074812, 22366471]; BMP2 [PMID 20074812, 20639315, 23313114]; CGA [PMID 19501113, 20074812, 20378682, 20926582, 22451503]; CGB3 [PMID 8263139, 16085667, 18191855, 18832102, 19368227, 19541795 and 13 more]; CGB5 [PMID 8263139, 16085667, 18191855, 18832102, 19368227, 19541795 and 13 more]; CGB8 [PMID 8263139, 16085667, 18191855, 18832102, 19368227, 19541795 and 13 more]; COMT [PMID 15288375, 20074812]; CRH [PMID 17170093, 20074812]; CX3CL1 [PMID 18292196, 20074812]; CXCL8 [PMID 16002475, 28238931]; CYP11A1 [PMID 11502818, 15819722, 20074812]; CYP19A1 [PMID 9435150, 16024248, 16030167, 16054388, 16569475, 20074812 and 4 more]; CYP1A1 [PMID 20074812, 31374317]; CYP2C19 [PMID 9714305, 20074812]; ESR1 [PMID 16061840, 20074812]; ESRRA [PMID 20074812, 20351196]; F2 [PMID 20074812, 22207716]; F2R [PMID 20074812, 22207716]; F2RL3 [PMID 20074812, 22207716]; FGF8 [PMID 20074812].
IL11 has its state changed by FGF9 [PMID 20074812, 22798350, 22872763]; FSHB [PMID 8263139, 17028438, 17099214, 17656051, 18325989, 18511507 and 23 more]; GDF9 [PMID 20074812, 22366471]; GNRH1 [PMID 19261682, 20074812]; GSTA1 [PMID 20074812, 23650189]; GSTA3 [PMID 18426392, 20074812, 23650189]; HSD17B1 [PMID 16054388, 18855374, 20074812]; HSD17B12 [PMID 16166196, 17280614, 17641292, 20074812]; HSD17B2 [PMID 16054388, 20074812]; HSD17B4 [PMID 16054388, 20074812]; HSD17B7 [PMID 16054388, 20074812]; HSD3B1 [PMID 16054388, 20074812]; HSPA1A [PMID 16002475, 31730894]; IGF1 [PMID 17656051, 19081562, 20074812, 21239528, 21315524, 21885231 and 4 more]; IGF2 [PMID 20074812, 24055520]; INHBA; LEP [PMID 19849856, 20074812]; LEPR [PMID 19849856, 20074812]; LHB [PMID 8263139, 16740971, 17154301, 19394185, 19617652, 19926922 and 9 more]; NAMPT [PMID 20074812, 23315983]; NOG [PMID 20074812, 20639315]; NR5A1 [PMID 20045459, 20074812]; PAEP [PMID 15852231, 20074812]; PAPPA [PMID 20074812, 20130263]; POMC [PMID 19489000, 20074812, 21332028].
IL11 has its state changed by PRL [PMID 2943108, 12650681, 20074812]; RAD50 [PMID 20074812, 21520325]; SMAD2 [PMID 20074812]; SMAD3 [PMID 20074812]; SULT1E1 [PMID 20074812]; TGFB1 [PMID 18511507, 18635743, 20074812]; TNF [PMID 16030167, 16891052, 19092986, 20074812]; VIP [PMID 19926922, 20074812].
IL11 is affected by (-)-epigallocatechin 3-gallate [PMID 22079256]; 17beta-estradiol [PMID 14699072, 20074812, 30165855]; 2,3,7,8-tetrachlorodibenzodioxine [PMID 20106945, 21632981, 26238291, 29704546]; 2-(2-amino-3-methoxyphenyl)chromen-4-one [PMID 22138297]; Arsenic [PMID 19962721]; Arsenic Trioxide [PMID 22535156]; CH-223191 [PMID 29704546]; Copper [PMID 20971185]; Delta(9)-tetrahydrocannabinol [PMID 26733986, 29691375]; Lasiocarpine [PMID 30465738]; N(alpha)-methyl-L-tryptophan [PMID 31054353]; PX-866 [PMID 26660119]; Phosphorus [PMID 17715259]; Primycin [PMID 28916286]; Ro 31-8220 [PMID 22138297]; SB 203580 [PMID 22138297]; Silver [PMID 26014281, 26551752]; U0126 [PMID 22138297]; Zinc deficiency [PMID 18593933]; acrylamide [PMID 32763439]; actinomycin D [PMID 22138297]; aflatoxin B1 [PMID 21641981]; aldehyde [PMID 25014914]; aripiprazole [PMID 31476115]; aristolochic acid A [PMID 33212167].
IL11 is affected by aspartame [PMID 31655124]; azathioprine [PMID 22623647]; benzene [PMID 33064461]; benzo[a]pyrene [PMID 16002475, 21632981, 21871943, 26238291, 27901495, 35870112]; benzo[a]pyrene diol epoxide I [PMID 20018196, 26238291]; beta-naphthoflavone [PMID 32151702]; bis(2-chloroethyl) sulfide [PMID 33491125]; bisphenol A [PMID 25181051, 29275510]; butanal [PMID 26079696]; cadmium atom [PMID 22562489]; carbamazepine [PMID 25979313]; chromium(6+) [PMID 30690063]; cisplatin [PMID 19561079, 19833167, 27392435, 35842499]; colforsin daropate hydrochloride [PMID 22138297]; copper(II) sulfate [PMID 19549813]; crocidolite asbestos [PMID 18687144]; crotonaldehyde [PMID 20471460]; cyclosporin A [PMID 20106945, 21632981, 25562108]; dexamethasone [PMID 25047013]; diallyl disulfide [PMID 36758788]; diallyl trisulfide [PMID 34995734]; dioxygen [PMID 22535156]; dorsomorphin [PMID 27188386]; doxorubicin [PMID 29803840]; entinostat [PMID 26272509, 27188386].
IL11 is affected by ethanol [PMID 17295091, 26733986]; fluoride salt [PMID 19962721]; folic acid [PMID 22975265, 24657277]; formaldehyde [PMID 22138297, 28937961]; hydrogen peroxide [PMID 23410634, 32949572]; indometacin [PMID 16984733]; leflunomide [PMID 28988120]; lipopolysaccharide; malathion [PMID 37047231]; medroxyprogesterone acetate [PMID 20843944]; menadione [PMID 23410634]; methotrexate [PMID 24657277]; methylisothiazolinone [PMID 31629900]; methylmercury chloride [PMID 28001369]; nickel sulfate [PMID 22714537]; ozone [PMID 31476115]; paricalcitol [PMID 17715259]; pentanal [PMID 26079696]; phenylmercury acetate [PMID 26272509, 27188386]; phorbol 13-acetate 12-myristate [PMID 22138297]; poly(ethylene glycol) [PMID 24888373]; polycyclic arene [PMID 16002475]; potassium chromate [PMID 22079256, 22714537]; progesterone [PMID 20074812]; propanal [PMID 26079696].
IL11 is affected by quercetin [PMID 21632981]; raloxifene hydrochloride [PMID 26660119]; rotenone [PMID 29955902]; senecionine [PMID 30465738]; silicon dioxide [PMID 23806026]; sodium arsenite [PMID 12760830, 16014739]; sulforaphane [PMID 31838189]; temozolomide [PMID 31758290]; tert-butyl hydroperoxide [PMID 15336504, 17295091, 23410634]; trichostatin A [PMID 24935251]; triclosan [PMID 20507366, 30510588]; tris(2-butoxyethyl) phosphate [PMID 29024780]; troglitazone [PMID 19140230]; urethane [PMID 28818685]; valproic acid [PMID 23179753, 29154799].